EC 5.5.1.35: (+)-cis,cis-nepetalactol synthase (BRENDA)
MetaCyc pathways: nepetalactone biosynthesis

Lichman, B.R.; Kamileen, M.O.; Titchiner, G.R.; Saalbach, G.; Stevenson, C.E.M.; Lawson, D.M.; O'Connor, S.E. Uncoupled activation and cyclization in catmint reductive terpenoid biosynthesis (2019), Nat. Chem. Biol., 15, 71-79 .
Organisms: Nepeta racemosa
Protein: NEPS3 (A0A4P1LYE8)
Natural substrates and products: (S)-8-oxocitronellyl enol -> (+)-cis,cis-nepetalactol
Cofactors: NAD+ (enzyme binds NAD+. NEPS3 shows no notable oxidation activity with NAD+ or NADP+ or at different pHs)
Function: physiological function (isoforms Neps1 and Neps2 catalyze the stereoselective cyclisation of reactive intermediate (S)-8-oxocitronellyl enol into nepetalactol. Subsequent oxidation of nepetalactol by NEPS1 provides nepetalactone, metabolites known for both insect-repellent activity and euphoric effect in cats)
Source tissue: trichome (glandular trichome)
Variants: A151T (mutation abolishes detectable soluble expression); G152T (mutation abolishes detectable soluble expression); K169M (severe reduction of activity); L156S (reduced dehydrogenase activity); M196S (severe reduction of activity); N150T (activity similar to wild-type); S153P (mutation abolishes detectable soluble expression); S154L (no detectable cis-cis cyclase activity, though at higher enzyme concentrations formation of cis,trans-nepetalactol, reaction of EC 5.5.1.34); Y165F (mutation abolishes detectable soluble expression)
Crystal structure: in complex with NAD+. Cofactor is not utilized during catalysis, but appears to be important for the enzyme structure
Names used: nepetalactol-related SDR 3; NEPS3